A compound

[Properties]
  Formula: C18H19Cl2N3O2
  Exact mass: 379.0854
  Mol weight: 380.2684

Name of this compound: 2'-Carboxy-4-[bis(2-chloroethyl)amino]-2-methylazobenzene
KEGG compound C14626
Also called: Azo-mustard; CB 1414

[Cross-references]
  CAS: 4213-40-5
  PubChem: 17395626
  ChEBI: 34193
  NIKKAJI: J54.522H
